# DVU2106 regulon

Organism: Desulfohalobium retbaense DSM 5692
Source: RegPrecise 3
Regulator type: Transcription factor
Regulation mode: activator
Size: 2 genes in 1 operons
Method: comparative genomics reconstruction; positions are relative to the first gene's start codon

Regulated operons:
Operon Dret_0446-Dret_0445
  Site: AGACAAATAATTCGCCC at -146 (score 5.1)
  Dret_0446: hypothetical protein
  Dret_0445: Dinitrogenase iron-molybdenum cofactor biosynthesis protein

Biological process: Nitrogen fixation
Regulator family: Fis
Regulator locus tag: Dret_0447
Regulog: DVU2106 - Desulfovibrionales
